A mathematical model

Compartments: compartment (size 1)

Species
- Glc: initial 0.001; fixed
- MgATP: initial 0
- Glc6P: initial 4e-05
- MgADP: initial 0
- B23PG: initial 0.0067
- Glc16P2: initial 0.000122
- GSH: initial 0.0032
- Fru6P: initial 1.3e-05
- Fru16P2: initial 2.7e-06
- ATP: initial 0.0021
- Mg: initial 0.003
- AMP: initial 3e-05
- Phos: initial 0.001
- GrnP: initial 1.9e-05
- GraP: initial 5.7e-06
- MgB23PG: initial 0
- NAD: initial 6e-05
- B13PG: initial 7e-07
- NADH: initial 1.4e-07
- P3GA: initial 6.4e-05
- P2GA: initial 1e-05
- PEP: initial 2.3e-05
- Pyr: initial 6e-05
- Lac: initial 0.0014
- NADPH: initial 6.4e-05
- NADP: initial 1.25e-07
- BPGSP: initial 3.8e-06
- BPGSPB13PG: initial 0
- BPGSPP: initial 0
- BPGSPPP3GA: initial 0
- BPGSPPP2GA: initial 0
- BPGSPB23PG: initial 0
- BPGSPPPhos: initial 0
- P6GL: initial 1.4e-10
- P6G: initial 1.4e-07
- CO2: initial 0.0012; fixed
- Ru5P: initial 1e-05
- GSSG: initial 9e-08
- Xu5P: initial 1e-06
- Rib5P: initial 1e-05
- TK: initial 3.3e-07
- TKXu5P: initial 0
- TKG: initial 0
- TKGRib5P: initial 0
- Sed7P: initial 1e-05
- Ery4P: initial 1e-05
- TKGEry4P: initial 0
- ADP: initial 0.00031
- Lace: initial 0.00182; fixed
- Pyre: initial 8.5e-05; fixed
- Phose: initial 0.00192; fixed
- MgB13PG: initial 0
- MgFru16P2: initial 0
- MgGlc16P2: initial 0
- MgPhos: initial 0
- Hb: initial 0.007
- HbMgATP: initial 0
- HbATP: initial 0
- HbADP: initial 0
- HbB23PG: initial 0
- HbB13PG: initial 0

Reactions
1. vhk: Glc + MgATP <=> Glc6P + MgADP
   modifiers: B23PG (lowers the rate), Glc16P2 (lowers the rate), GSH (lowers the rate)
   rate = 2.85714 * VHK * Vi * (-1.92792 * Glc6P * MgADP / ((1 + 1.04713 * 10^7 / 10^pH1 + 2.81838 * 10^(-10) * 10^pH1) * Kihkglc6p * Kmhkmgadp) + 299.16 * Glc * MgATP / ((1 + 1.04713 * 10^7 / 10^pH1 + 2.81838 * 10^(-10) * 10^pH1) * Kihkglc * Kmhkmgatp)) / (1 + Glc / Kihkglc + Glc * B23PG / (Kdihkbpg * Kihkglc) + Glc * Glc16P2 / (Kdihkglc16p2 * Kihkglc) + Glc * Glc6P / (Kdihkglc6p * Kihkglc) + Glc6P / Kihkglc6p + Glc * GSH / (Kdihkgsh * Kihkglc) + MgADP / Kihkmgadp + Glc6P * MgADP / (Kihkglc6p * Kmhkmgadp) + MgATP / Kihkmgatp + Glc * MgATP / (Kihkglc * Kmhkmgatp))
2. vgpi: Glc6P <=> Fru6P
   rate = VGPI * (-Fru6P * kcatrgpi / Kmgpifru6p + Glc6P * kcatfgpi / Kmgpiglc6p) / (1 + Fru6P / Kmgpifru6p + Glc6P / Kmgpiglc6p)
3. vpfk: Fru6P + MgATP <=> Fru16P2 + MgADP
   modifiers: ATP (lowers the rate), B23PG (lowers the rate), Mg (lowers the rate), AMP (raises the rate), Glc16P2 (raises the rate), Phos (raises the rate)
   rate = VPFK * (-Fru16P2 * kcatfpfk * MgADP / (Kmpfkfru16p2 * Kmpfkmgadp) + Fru6P * kcatfpfk * MgATP / (Kmpfkfru6p * Kmpfkmgatp)) / ((1 + Fru16P2 / Kmpfkfru16p2 + Fru6P / Kmpfkfru6p + MgADP / Kmpfkmgadp + Fru16P2 * MgADP / (Kmpfkfru16p2 * Kmpfkmgadp) + MgATP / Kmpfkmgatp + Fru6P * MgATP / (Kmpfkfru6p * Kmpfkmgatp)) * (1 + (1 / (10^pH1 * Kapfk))^npfk * (1 + ATP / KTpfkatp)^4 * (1 + B23PG / KTpfkb23pg)^4 * (1 + Mg / KTpfkmg)^4 / ((1 + Fru16P2 / Kmpfkfru16p2 + Fru6P / Kmpfkfru6p)^4 * (1 + AMP / KRpfkamp)^4 * (1 + Glc16P2 / KRpfkglc16p2)^4 * (1 + Phos / KRpfkphos)^4)))
4. vald: Fru16P2 <=> GrnP + GraP
   modifiers: B23PG (lowers the rate), MgB23PG (lowers the rate)
   rate = VALD * (Fru16P2 * kcatfald / Kmaldfru16p2 - GraP * GrnP * kcatrald / (Kialdgrnp * Kmaldgrap)) / (1 + GrnP / Kialdgrnp + Fru16P2 / Kmaldfru16p2 + GraP * GrnP / (Kialdgrnp * Kmaldgrap) + Fru16P2 * GraP * Kmaldgrnp / (Kialdfru16p2 * Kialdgrnp * Kmaldgrap) + (B23PG + MgB23PG) / Kialdb23pg + GraP * Kmaldgrnp * (1 + (B23PG + MgB23PG) / Kialdb23pg) / (Kialdgrnp * Kmaldgrap))
5. vtpi: GraP <=> GrnP
   rate = VTPI * (GraP * kcatftpi / Kmtpigrap - GrnP * kcatrtpi / Kmtpigrnp) / (1 + GraP / Kmtpigrap + GrnP / Kmtpigrnp)
6. vgapdh: GraP + Phos + NAD <=> B13PG + NADH
   rate = VGDH * ((-5.40304) * 10^35 * B13PG * NADH / 10^pH1 + 1.45912 * 10^21 * GraP * NAD * Phos / (Kigapdhphos * Kmgapdhnad)) / (2.19518 * 10^20 * (1 + 3.16228 * 10^7 / 10^pH1 + 1 * 10^(-10) * 10^pH1) * B13PG * (1 + GraP / Kidgapdhgrap) + 2.09853 * 10^18 * (1 + 3.16228 * 10^7 / 10^pH1 + 1 * 10^(-10) * 10^pH1) * GraP * (1 + GraP / Kidgapdhgrap) + 1 / Kigapdhnad * 2.19518 * 10^20 * (1 + 3.16228 * 10^7 / 10^pH1 + 1 * 10^(-10) * 10^pH1) * B13PG * NAD + 1 / Kigapdhnad * 2.09853 * 10^18 * (1 + 3.16228 * 10^7 / 10^pH1 + 1 * 10^(-10) * 10^pH1) * GraP * NAD + 1.05428 * 10^33 * (1 + 3.16228 * 10^7 / 10^pH1 + 1 * 10^(-10) * 10^pH1) * Kmgapdhb13pg * NADH / 10^pH1 + 1.05428 * 10^33 * (1 + 3.16228 * 10^7 / 10^pH1 + 1 * 10^(-10) * 10^pH1) * B13PG * NADH / 10^pH1 + 3.32595 * 10^30 * (1 + 3.16228 * 10^7 / 10^pH1 + 1 * 10^(-10) * 10^pH1) * GraP * NADH / 10^pH1 + 1 / Kigapdhphos * 2.09853 * 10^18 * (1 + 3.16228 * 10^7 / 10^pH1 + 1 * 10^(-10) * 10^pH1) * GraP * (1 + GraP / Kidgapdhgrap) * Phos + 2.09853 * 10^18 * (1 + 3.16228 * 10^7 / 10^pH1 + 1 * 10^(-10) * 10^pH1) * Kmgapdhgrap * NAD * Phos / (Kigapdhphos * Kmgapdhnad) + 2.09853 * 10^18 * (1 + 3.16228 * 10^7 / 10^pH1 + 1 * 10^(-10) * 10^pH1) * Kmgapdhgrap * B13PG * NAD * Phos / (Kidgapdhb13pg * Kigapdhphos * Kmgapdhnad) + 2.09853 * 10^18 * (1 + 3.16228 * 10^7 / 10^pH1 + 1 * 10^(-10) * 10^pH1) * GraP * NAD * Phos / (Kigapdhphos * Kmgapdhnad) + 1 / Kigapdhphos * 1.05428 * 10^33 * (1 + 3.16228 * 10^7 / 10^pH1 + 1 * 10^(-10) * 10^pH1) * Kmgapdhb13pg * NADH * Phos / 10^pH1 + 1.05428 * 10^33 * (1 + 3.16228 * 10^7 / 10^pH1 + 1 * 10^(-10) * 10^pH1) * Kmgapdhb13pg * B13PG * NADH * Phos / 10^pH1 / (Kidgapdhb13pg * Kigapdhphos) + 1 / Kigapdhphos * 3.32595 * 10^30 * (1 + 3.16228 * 10^7 / 10^pH1 + 1 * 10^(-10) * 10^pH1) * GraP * NADH * Phos / 10^pH1)
7. vpgk: B13PG + MgADP <=> P3GA + MgATP
   rate = VPGK * (B13PG * kcatfpgk * MgADP / (Kipgkmgadp * Kmpgkb13pg) - kcatrpgk * MgATP * P3GA / (Kipgkmgatp * Kmpgkp3ga)) / (1 + B13PG / Kipgkb13pg + MgADP / Kipgkmgadp + B13PG * MgADP / (Kipgkmgadp * Kmpgkb13pg) + MgATP / Kipgkmgatp + P3GA / Kipgkp3ga + MgATP * P3GA / (Kipgkmgatp * Kmpgkp3ga))
8. vpgm: P3GA <=> P2GA
   rate = VPGM * (-kcatrpgm * P2GA / Kmpgmp2ga + kcatfpgm * P3GA / Kmpgmp3ga) / (1 + P2GA / Kmpgmp2ga + P3GA / Kmpgmp3ga)
9. veno: P2GA <=> PEP
   modifiers: Mg (raises the rate)
   rate = VENO * (kcatfeno * Mg * P2GA / (Kienomg * Kmenop2ga) - kcatreno * Mg * PEP / (Kienopep * Kmenomg)) / (1 + Mg / Kienomg + P2GA / Kienop2ga + Mg * P2GA / (Kienomg * Kmenop2ga) + PEP / Kienopep + Mg * PEP / (Kienopep * Kmenomg))
10. vpk: PEP + MgADP <=> Pyr + MgATP
   modifiers: ATP (lowers the rate), Fru16P2 (raises the rate), Glc16P2 (raises the rate)
   rate = VPK * (kcatfpk * MgADP * PEP / (KRpkmgadp * KRpkpep) - kcatrpk * MgATP * Pyr / (KRpkmgatp * KRpkpyr)) / ((1 + MgADP / KRpkmgadp + MgATP / KRpkmgatp + PEP / KRpkpep + MgADP * PEP / (KRpkmgadp * KRpkpep) + Pyr / KRpkpyr + MgATP * Pyr / (KRpkmgatp * KRpkpyr)) * (1 + 1.58489 * 10^(-7) * 10^pH1 * (1 + ATP / KTpkatp)^4 / ((1 + Fru16P2 / KRf16p2 + Glc16P2 / KRg16p2)^4 * (1 + PEP / KRpkpep + Pyr / KRpkpyr)^4)))
11. vldh: Pyr + NADH <=> Lac + NAD
   rate = VLDH * (-1306.64 * kcatrldh * Lac * NAD / ((1 + 6.30957 * 10^6 / 10^pH1) * Kildhnad) + 25634.2 * kcatfldh * NADH * Pyr / ((1 + 1.58489 * 10^(-7) * 10^pH1) * Kildhnadh)) / (NAD / Kildhnad + 1306.64 * Lac * NAD / ((1 + 6.30957 * 10^6 / 10^pH1) * Kildhnad) + NADH / Kildhnadh + 1306.64 * Kmldhnad * Lac * NADH / ((1 + 6.30957 * 10^6 / 10^pH1) * Kildhnad * Kildhnadh) + 25634.2 * Kmldhnadh * NAD * Pyr / ((1 + 1.58489 * 10^(-7) * 10^pH1) * Kildhnad * Kildhnadh) + 2.01262 * 10^7 * Lac * NAD * Pyr / ((1 + 6.30957 * 10^6 / 10^pH1) * (1 + 1.58489 * 10^(-7) * 10^pH1) * Kildhnad) + 25634.2 * NADH * Pyr / ((1 + 1.58489 * 10^(-7) * 10^pH1) * Kildhnadh) + 4.88941 * 10^6 * Lac * NADH * Pyr / ((1 + 6.30957 * 10^6 / 10^pH1) * (1 + 1.58489 * 10^(-7) * 10^pH1) * Kildhnadh) + (1 + Pyr / Kidldhpyr) * (1 + 1306.64 * Kmldhnad * Lac / ((1 + 6.30957 * 10^6 / 10^pH1) * Kildhnad) + 25634.2 * Kmldhnadh * Pyr / ((1 + 1.58489 * 10^(-7) * 10^pH1) * Kildhnadh)))
12. vldhp: Pyr + NADPH <=> Lac + NADP
   rate = (-krldhp * Lac * NADP / Kmldhplac + kfldhp * NADPH * Pyr / Kmldhppyr) / (1 + Lac / Kmldhplac + Pyr / Kmldhppyr)
13. vbpgsp1: B13PG + BPGSP <=> BPGSPB13PG
   rate = 2.80951 * 10^8 * B13PG * BPGSP / (1 + 1.58489 * 10^(-7) * 10^pH1) - kbpgsp2 * BPGSPB13PG
14. vbpgsp2: BPGSPB13PG <=> BPGSPP + P3GA
   rate = 17.4099 * BPGSPB13PG / (1 + 4.7863 * 10^28 / 10^(4 * pH1))
15. vbpgsp3: BPGSPP + P3GA <=> BPGSPPP3GA
   rate = (-kbpgsp5) * BPGSPPP3GA + 3.25337 * 10^8 * BPGSPP * P3GA / (1 + 4.7863 * 10^28 / 10^(4 * pH1))
16. vbpgsp4: BPGSPP + P2GA <=> BPGSPPP2GA
   rate = (-kbpgsp7) * BPGSPPP2GA + 1758.58 * BPGSPP * P2GA / (1 + 4.7863 * 10^28 / 10^(4 * pH1))
17. vbpgsp5: BPGSPPP3GA <=> BPGSPB23PG
   rate = kbpgsp8 * BPGSPPP3GA - kbpgsp9 * BPGSPB23PG
18. vbpgsp6: BPGSPPP2GA <=> BPGSPB23PG
   rate = kbpgsp10 * BPGSPPP2GA - kbpgsp11 * BPGSPB23PG
19. vbpgsp7: BPGSPB23PG <=> BPGSP + B23PG
   rate = -6.3214 * 10^6 * B23PG * BPGSP / (1 + 1.58489 * 10^(-7) * 10^pH1) + kbpgsp12 * BPGSPB23PG
20. vbpgsp8: BPGSPP + Phos <=> BPGSPPPhos
   rate = kbpgsp14 * BPGSPP * Phos - kbpgsp15 * BPGSPPPhos
21. vbpgsp9: BPGSPPPhos <=> BPGSP + 2 Phos
   rate = kbpgsp16 * BPGSPPPhos
22. vg6pdh: Glc6P + NADP <=> P6GL + NADPH
   rate = VG6PDH * (Glc6P * kg6pdh1 * kg6pdh3 * kg6pdh5 * kg6pdh7 * kg6pdh9 * NADP - kg6pdh2 * kg6pdh4 * kg6pdh6 * kg6pdh8 * kg6pdh10 * NADPH * P6GL) / (Glc6P * kg6pdh3 * kg6pdh5 * kg6pdh7 * kg6pdh9 + kg6pdh2 * (kg6pdh4 * kg6pdh6 + kg6pdh4 * kg6pdh7 + kg6pdh5 * kg6pdh7) * kg6pdh9 + kg6pdh1 * (kg6pdh4 * kg6pdh6 + kg6pdh4 * kg6pdh7 + kg6pdh5 * kg6pdh7) * kg6pdh9 * NADP + Glc6P * kg6pdh1 * kg6pdh3 * (kg6pdh5 * kg6pdh7 + kg6pdh5 * kg6pdh9 + kg6pdh6 * kg6pdh9 + kg6pdh7 * kg6pdh9) * NADP + Glc6P * kg6pdh3 * kg6pdh5 * kg6pdh7 * kg6pdh10 * NADPH + kg6pdh2 * (kg6pdh4 * kg6pdh6 + kg6pdh5 * kg6pdh6 + kg6pdh5 * kg6pdh7) * kg6pdh10 * NADPH + kg6pdh2 * kg6pdh4 * kg6pdh6 * kg6pdh8 * P6GL + kg6pdh1 * kg6pdh4 * kg6pdh6 * kg6pdh8 * NADP * P6GL + Glc6P * kg6pdh1 * kg6pdh3 * (kg6pdh5 + kg6pdh6) * kg6pdh8 * NADP * P6GL + Glc6P * kg6pdh3 * (kg6pdh5 + kg6pdh6) * kg6pdh8 * kg6pdh10 * NADPH * P6GL + (kg6pdh2 * kg6pdh4 + kg6pdh2 * kg6pdh5 + kg6pdh2 * kg6pdh6 + kg6pdh4 * kg6pdh6) * kg6pdh8 * kg6pdh10 * NADPH * P6GL)
23. vpglhydrolysis: P6GL <=> P6G
   rate = kspontaneouspglhydrolysis * P6GL + VLactonase * klactonase3 * P6GL / ((klactonase2 + klactonase3) / klactonase1 + P6GL)
24. vp6gdh: P6G + NADP <=> CO2 + Ru5P + NADPH
   rate = VP6GDH * (kp6gdh1 * kp6gdh3 * kp6gdh5 * kp6gdh7 * kp6gdh9 * kp6gdh11 * NADP * P6G - CO2 * kp6gdh2 * kp6gdh4 * kp6gdh6 * kp6gdh8 * kp6gdh10 * kp6gdh12 * NADPH * Ru5P) / (CO2 * kp6gdh2 * kp6gdh4 * kp6gdh6 * kp6gdh8 * kp6gdh11 + kp6gdh2 * (kp6gdh4 * kp6gdh6 + kp6gdh4 * kp6gdh7 + kp6gdh5 * kp6gdh7) * kp6gdh9 * kp6gdh11 + CO2 * kp6gdh1 * kp6gdh4 * kp6gdh6 * kp6gdh8 * kp6gdh11 * NADP + kp6gdh1 * (kp6gdh4 * kp6gdh6 + kp6gdh4 * kp6gdh7 + kp6gdh5 * kp6gdh7) * kp6gdh9 * kp6gdh11 * NADP + CO2 * kp6gdh2 * kp6gdh4 * kp6gdh6 * kp6gdh8 * kp6gdh12 * NADPH + kp6gdh2 * (kp6gdh4 * kp6gdh6 + kp6gdh4 * kp6gdh7 + kp6gdh5 * kp6gdh7) * kp6gdh9 * kp6gdh12 * NADPH + kp6gdh3 * kp6gdh5 * kp6gdh7 * kp6gdh9 * kp6gdh11 * P6G + CO2 * kp6gdh1 * kp6gdh3 * (kp6gdh5 + kp6gdh6) * kp6gdh8 * kp6gdh11 * NADP * P6G + kp6gdh1 * kp6gdh3 * (kp6gdh5 * kp6gdh7 * kp6gdh9 + kp6gdh5 * kp6gdh7 * kp6gdh11 + kp6gdh5 * kp6gdh9 * kp6gdh11 + kp6gdh6 * kp6gdh9 * kp6gdh11 + kp6gdh7 * kp6gdh9 * kp6gdh11) * NADP * P6G + kp6gdh3 * kp6gdh5 * kp6gdh7 * kp6gdh9 * kp6gdh12 * NADPH * P6G + CO2 * kp6gdh2 * kp6gdh4 * kp6gdh6 * kp6gdh8 * kp6gdh10 * Ru5P + CO2 * kp6gdh1 * kp6gdh4 * kp6gdh6 * kp6gdh8 * kp6gdh10 * NADP * Ru5P + kp6gdh2 * (kp6gdh4 * kp6gdh6 + kp6gdh4 * kp6gdh7 + kp6gdh5 * kp6gdh7) * kp6gdh10 * kp6gdh12 * NADPH * Ru5P + CO2 * (kp6gdh2 * kp6gdh4 + kp6gdh2 * kp6gdh5 + kp6gdh2 * kp6gdh6 + kp6gdh4 * kp6gdh6) * kp6gdh8 * kp6gdh10 * kp6gdh12 * NADPH * Ru5P + kp6gdh1 * kp6gdh3 * kp6gdh5 * kp6gdh7 * kp6gdh10 * NADP * P6G * Ru5P + CO2 * kp6gdh1 * kp6gdh3 * (kp6gdh5 + kp6gdh6) * kp6gdh8 * kp6gdh10 * NADP * P6G * Ru5P + kp6gdh3 * kp6gdh5 * kp6gdh7 * kp6gdh10 * kp6gdh12 * NADPH * P6G * Ru5P + CO2 * kp6gdh3 * (kp6gdh5 + kp6gdh6) * kp6gdh8 * kp6gdh10 * kp6gdh12 * NADPH * P6G * Ru5P)
25. vgssgr: GSSG + NADPH <=> 2 GSH + NADP
   rate = VGSSGR * ((-GSH)^2 * kgssgr2 * kgssgr4 * kgssgr6 * kgssgr8 * kgssgr10 * kgssgr12 * NADP + GSSG * kgssgr1 * kgssgr3 * kgssgr5 * kgssgr7 * kgssgr9 * kgssgr11 * NADPH) / (GSH^2 * kgssgr2 * kgssgr4 * kgssgr6 * kgssgr8 * kgssgr10 + GSH * kgssgr2 * kgssgr4 * kgssgr6 * kgssgr8 * kgssgr11 + GSSG * kgssgr3 * kgssgr5 * kgssgr7 * kgssgr9 * kgssgr11 + kgssgr2 * (kgssgr4 * kgssgr6 + kgssgr4 * kgssgr7 + kgssgr5 * kgssgr7) * kgssgr9 * kgssgr11 + GSH * kgssgr2 * kgssgr4 * kgssgr6 * kgssgr8 * kgssgr12 * NADP + GSSG * kgssgr3 * kgssgr5 * kgssgr7 * kgssgr9 * kgssgr12 * NADP + kgssgr2 * (kgssgr4 * kgssgr6 + kgssgr4 * kgssgr7 + kgssgr5 * kgssgr7) * kgssgr9 * kgssgr12 * NADP + GSH * GSSG * kgssgr3 * kgssgr5 * kgssgr7 * kgssgr10 * kgssgr12 * NADP + GSH * kgssgr2 * (kgssgr4 * kgssgr6 + kgssgr4 * kgssgr7 + kgssgr5 * kgssgr7) * kgssgr10 * kgssgr12 * NADP + GSH^2 * GSSG * kgssgr3 * (kgssgr5 + kgssgr6) * kgssgr8 * kgssgr10 * kgssgr12 * NADP + GSH^2 * (kgssgr2 * kgssgr4 + kgssgr2 * kgssgr5 + kgssgr2 * kgssgr6 + kgssgr4 * kgssgr6) * kgssgr8 * kgssgr10 * kgssgr12 * NADP + GSH * GSSG * kgssgr1 * kgssgr3 * kgssgr5 * kgssgr7 * kgssgr10 * NADPH + GSH^2 * kgssgr1 * kgssgr4 * kgssgr6 * kgssgr8 * kgssgr10 * NADPH + GSH^2 * GSSG * kgssgr1 * kgssgr3 * (kgssgr5 + kgssgr6) * kgssgr8 * kgssgr10 * NADPH + GSH * kgssgr1 * kgssgr4 * kgssgr6 * kgssgr8 * kgssgr11 * NADPH + GSH * GSSG * kgssgr1 * kgssgr3 * (kgssgr5 + kgssgr6) * kgssgr8 * kgssgr11 * NADPH + kgssgr1 * (kgssgr4 * kgssgr6 + kgssgr4 * kgssgr7 + kgssgr5 * kgssgr7) * kgssgr9 * kgssgr11 * NADPH + GSSG * kgssgr1 * kgssgr3 * (kgssgr5 * kgssgr7 * kgssgr9 + kgssgr5 * kgssgr7 * kgssgr11 + kgssgr5 * kgssgr9 * kgssgr11 + kgssgr6 * kgssgr9 * kgssgr11 + kgssgr7 * kgssgr9 * kgssgr11) * NADPH)
26. vru5pe: Ru5P <=> Xu5P
   rate = VRu5PE * (kru5pe1 * kru5pe3 * Ru5P / (kru5pe2 + kru5pe3) - kru5pe2 * kru5pe4 * Xu5P / (kru5pe2 + kru5pe3)) / (1 + kru5pe1 * Ru5P / (kru5pe2 + kru5pe3) + kru5pe4 * Xu5P / (kru5pe2 + kru5pe3))
27. vr5pi: Ru5P <=> Rib5P
   modifier: Xu5P (lowers the rate)
   rate = VR5PI * (-kr5pi2 * kr5pi4 * Rib5P / (kr5pi2 + kr5pi3) + kr5pi1 * kr5pi3 * Ru5P / (kr5pi2 + kr5pi3)) / (1 + kr5pi1 * Ru5P / (kr5pi2 + kr5pi3) + kr5pi4 * Xu5P / (kr5pi2 + kr5pi3))
28. vtk1: TK + Xu5P <=> TKXu5P
   rate = ktk1 * TK * Xu5P - ktk2 * TKXu5P
29. vtk2: TKXu5P <=> TKG + GraP
   rate = ktk3 * TKXu5P - ktk4 * TKG * GraP
30. vtk3: TKG + Rib5P <=> TKGRib5P
   rate = ktk5 * TKG * Rib5P - ktk6 * TKGRib5P
31. vtk4: TKGRib5P <=> TK + Sed7P
   rate = ktk7 * TKGRib5P - ktk8 * TK * Sed7P
32. vtk5: TKG + Ery4P <=> TKGEry4P
   rate = ktk9 * TKG * Ery4P - ktk10 * TKGEry4P
33. vtk6: TKGEry4P <=> TK + Fru6P
   rate = ktk11 * TKGEry4P - ktk12 * TK * Fru6P
34. vta: Sed7P + GraP <=> Ery4P + Fru6P
   rate = VTA * ((-Ery4P) * Fru6P * kta2 * kta4 * kta6 * kta8 + GraP * kta1 * kta3 * kta5 * kta7 * Sed7P) / (GraP * (kta2 + kta3) * kta5 * kta7 + Ery4P * kta2 * kta4 * (kta6 + kta7) + Fru6P * GraP * (kta2 + kta3) * kta5 * kta8 + Fru6P * (kta2 + kta3) * kta6 * kta8 + Ery4P * Fru6P * kta4 * (kta2 + kta6) * kta8 + GraP * kta1 * kta5 * (kta3 + kta7) * Sed7P + kta1 * kta3 * (kta6 + kta7) * Sed7P + Ery4P * kta1 * kta4 * (kta6 + kta7) * Sed7P)
35. vak: MgADP + ADP <=> MgATP + AMP
   rate = 4300 * (1 + Khadp / 10^pH1 + Kkadp * k1) * ADP * MgADP - 1400 * (1 + Khamp / 10^pH1 + Kkamp * k1) * AMP * MgATP
36. vatpase: MgATP <=> MgADP + Phos
   rate = katpase * MgATP
37. vox: 2 GSH <=> GSSG
   rate = kox * GSH
38. voxnadh: NADH <=> NAD
   rate = koxNADH * NADH
39. vlactransport: Lac <=> Lace
   rate = 2.85714 * ((-klactransporti) * Lace * Ve + klactransporti * Ve * Lac / (1 + 10^(-3.73 + pH1)) * (1 + 10^(-3.73 + pH1) / rtv))
40. vpyrtransport: Pyr <=> Pyre
   rate = 2.85714 * ((-kpyrtransporti) * Pyre * Ve + kpyrtransporti * Ve * Pyr / rtv)
41. vphostransport: Phos <=> Phose
   rate = 2.85714 * ((-kphostransporti) * Phose * Ve + kphostransporti * (10^(-6.75 + pH1) / rtv^2 + 1 / rtv) * Ve * Phos / (1 + 10^(-6.75 + pH1)))
42. vmgatp: Mg + ATP <=> MgATP
   rate = 2620.8 * ATP * (Kmgatp + Khatp * Kmghatp / 10^pH1) * Mg / (1 + Khatp / 10^pH1 + k1 * Kkatp) - kmgatpd * MgATP
43. vmgadp: Mg + ADP <=> MgADP
   rate = 1711.2 * ADP * (Kmgadp + Khadp * Kmghadp / 10^pH1) * Mg / (1 + Khadp / 10^pH1 + k1 * Kkadp) - kmgadpd * MgADP
44. vmgb23pg: Mg + B23PG <=> MgB23PG
   rate = 2572.8 * B23PG * (Kmgbpg + Khbpg * Kmghbpg / 10^pH1) * Mg / (1 + Khbpg / 10^pH1 + Kh2bpg * Khbpg / 10^(2 * pH1) + k1 * Kkbpg + k1 * Khbpg * Kkhbpg / 10^pH1) - kmgbpgd * MgB23PG
45. vmgb13pg: Mg + B13PG <=> MgB13PG
   rate = 729.6 * B13PG * (Kmgbpg + Khbpg * Kmghbpg / 10^pH1) * Mg / (1 + Khbpg / 10^pH1 + Kh2bpg * Khbpg / 10^(2 * pH1) + k1 * Kkbpg + k1 * Khbpg * Kkhbpg / 10^pH1) - kmgb13pgd * MgB13PG
46. vmgfru16p2: Mg + Fru16P2 <=> MgFru16P2
   rate = 3984 * Fru16P2 * (Kmgfru16p2 + Khf * Kmghf / 10^pH1) * Mg / (1 + Khf / 10^pH1 + Kh2f * Khf / 10^(2 * pH1) + k1 * Kkf + k1 * Khf * Kkhf / 10^pH1) - kmgf16p2d * MgFru16P2
47. vmgglc16p2: Mg + Glc16P2 <=> MgGlc16P2
   rate = 3984 * Glc16P2 * (Kmgfru16p2 + Khf * Kmghf / 10^pH1) * Mg / (1 + Khf / 10^pH1 + Kh2f * Khf / 10^(2 * pH1) + k1 * Kkf + k1 * Khf * Kkhf / 10^pH1) - kmgf16p2d * MgGlc16P2
48. vmgphos: Mg + Phos <=> MgPhos
   rate = (-kmgphosd) * MgPhos + 40800 * (1 + 6.30957 * 10^(-8) * Khphos + 0.15 * Kkphos) * Mg * Phos / (1 + Khphos / 10^pH1 + k1 * Kkphos)
49. vhbmgatp: Hb + MgATP <=> HbMgATP
   rate = (-HbMgATP) * khbmgatpd + 46800 * Hb * (1 + 3.16979 * 10^7 * Kahb + 2.51189 * 10^14 * Kahb^2) * MgATP / (1 + 2^(1 + pH1) * 5^pH1 * Kahb + 10^(2 * pH1) * Kahb^2)
50. vhbatp: Hb + ATP <=> HbATP
   rate = (-HbATP) * khbatpd + 432000 * ATP * Hb * (1 + 3.16979 * 10^7 * Kahb + 2.51189 * 10^14 * Kahb^2) / (1 + 2^(1 + pH1) * 5^pH1 * Kahb + 10^(2 * pH1) * Kahb^2)
51. vhbadp: Hb + ADP <=> HbADP
   rate = (-HbADP) * khbadpd + 300000 * ADP * Hb * (1 + 3.16979 * 10^7 * Kahb + 2.51189 * 10^14 * Kahb^2) / (1 + 2^(1 + pH1) * 5^pH1 * Kahb + 10^(2 * pH1) * Kahb^2)
52. vhbbpg: Hb + B23PG <=> HbB23PG
   rate = (-HbB23PG) * khbbpgd + 300000 * B23PG * Hb * (1 + 3.16979 * 10^7 * Kahb + 2.51189 * 10^14 * Kahb^2) / (1 + 2^(1 + pH1) * 5^pH1 * Kahb + 10^(2 * pH1) * Kahb^2)
53. vhbb13pg: Hb + B13PG <=> HbB13PG
   rate = (-HbB13PG) * khbb13pgd + 380000 * B13PG * Hb * (1 + 3.16979 * 10^7 * Kahb + 2.51189 * 10^14 * Kahb^2) / (1 + 2^(1 + pH1) * 5^pH1 * Kahb + 10^(2 * pH1) * Kahb^2)

Parameters
VHK = 2.5e-08; Kihkmgatp = 0.001; Kmhkmgatp = 0.001; Kihkglc = 4.7e-05; Kihkglc6p = 4.7e-05; Kihkmgadp = 0.001; Kmhkmgadp = 0.001; Kdihkbpg = 0.004; Kdihkglc16p2 = 3e-05; Kdihkglc6p = 1e-05; Kdihkgsh = 0.003; VGPI = 2.18e-07
Kmgpiglc6p = 0.000181; Kmgpifru6p = 7.1e-05; kcatfgpi = 1470; kcatrgpi = 1760; VPFK = 1.1e-07; Kmpfkfru6p = 7.5e-05; Kmpfkmgatp = 6.8e-05; Kmpfkfru16p2 = 0.0005; Kmpfkmgadp = 0.00054; KTpfkatp = 0.0001; KTpfkmg = 0.004; KTpfkb23pg = 0.005
KRpfkamp = 0.0003; KRpfkphos = 0.03; KRpfkglc16p2 = 0.01; kcatfpfk = 822; kcatrpfk = 36; Kapfk = 8.91251e-08; npfk = 5; VALD = 3.7e-07; Kmaldfru16p2 = 7.1e-06; Kialdfru16p2 = 1.98e-05; Kmaldgrnp = 3.5e-05; Kialdgrnp = 1.1e-05
Kmaldgrap = 0.000189; Kialdb23pg = 0.0015; kcatfald = 68; kcatrald = 234; VTPI = 1.14e-06; Kmtpigrap = 0.000446; Kmtpigrnp = 0.0001624; kcatftpi = 14560; kcatrtpi = 1280; VGDH = 7.66e-06; Kmgapdhnad = 4.5e-05; Kigapdhnad = 4.5e-05
Kmgapdhphos = 0.00316; Kigapdhphos = 0.00316; Kmgapdhgrap = 9.5e-05; Kidgapdhgrap = 3.1e-05; Kmgapdhb13pg = 6.71e-07; Kidgapdhb13pg = 1e-06; VPGK = 2.74e-06; Kmpgkmgadp = 0.0001; Kipgkmgadp = 8e-05; Kmpgkb13pg = 2e-06; Kipgkb13pg = 1.6e-06; Kmpgkmgatp = 0.001
Kipgkmgatp = 0.000186; Kmpgkp3ga = 0.0011; Kipgkp3ga = 0.000205; kcatfpgk = 2290; kcatrpgk = 917; VPGM = 4.1e-07; Kmpgmp3ga = 0.000168; Kmpgmp2ga = 2.56e-05; kcatfpgm = 795; kcatrpgm = 714; VENO = 2.2e-07; Kienop2ga = 0.00014
Kmenop2ga = 0.00014; Kienopep = 0.0001105; Kmenopep = 0.0001105; Kienomg = 4.6e-05; Kmenomg = 4.6e-05; kcatfeno = 190; kcatreno = 50; VPK = 8.7e-08; KTpkatp = 0.00339; KRpkpyr = 0.002; KRpkpep = 0.000225; KRpkmgatp = 0.003
KRpkmgadp = 0.000474; KRf16p2 = 5e-06; KRg16p2 = 0.0001; kcatfpk = 1386; kcatrpk = 3.26; VLDH = 3.43e-06; Kmldhnadh = 8.44e-06; Kildhnadh = 2.45e-06; Kmldhnad = 0.000107; Kildhnad = 0.000503; Kidldhpyr = 0.000101; kcatfldh = 458
kcatrldh = 115; Kmldhppyr = 0.000414; Kmldhplac = 0.000414; kfldhp = 0.00346; krldhp = 5.43e-07; VG6PDH = 9.3e-08; kg6pdh1 = 1.1e+08; kg6pdh2 = 870; kg6pdh3 = 2.6e+07; kg6pdh4 = 300; kg6pdh5 = 750; kg6pdh6 = 2000
kg6pdh7 = 220000; kg6pdh8 = 1.1e+09; kg6pdh9 = 10000; kg6pdh10 = 1.4e+09; VLactonase = 1.4e-05; klactonase1 = 1.3e+07; klactonase2 = 1000; klactonase3 = 29; kspontaneouspglhydrolysis = 0.00071; VP6GDH = 2.1e-06; kp6gdh1 = 2.4e+06; kp6gdh2 = 410
kp6gdh3 = 2e+09; kp6gdh4 = 26000; kp6gdh5 = 48; kp6gdh6 = 30; kp6gdh7 = 630; kp6gdh8 = 36000; kp6gdh9 = 800; kp6gdh10 = 225000; kp6gdh11 = 300; kp6gdh12 = 4.95e+06; VGSSGR = 1.25e-07; kgssgr1 = 8.5e+07
kgssgr2 = 510; kgssgr3 = 1e+09; kgssgr4 = 72000; kgssgr5 = 810; kgssgr6 = 1000; kgssgr7 = 1e+06; kgssgr8 = 5e+07; kgssgr9 = 1e+06; kgssgr10 = 5e+07; kgssgr11 = 7000; kgssgr12 = 1e+08; VRu5PE = 4.22e-06
kru5pe1 = 3.91e+06; kru5pe2 = 438; kru5pe3 = 305; kru5pe4 = 1.49e+06; VR5PI = 1.42e-05; kr5pi1 = 60900; kr5pi2 = 33.3; kr5pi3 = 14.2; kr5pi4 = 21600; ktk1 = 216000; ktk2 = 38; ktk3 = 34
ktk4 = 156000; ktk5 = 329000; ktk6 = 175; ktk7 = 40; ktk8 = 44800; ktk9 = 2.24e+06; ktk10 = 175; ktk11 = 40; ktk12 = 21300; VTA = 6.9e-07; kta1 = 580000; kta2 = 45.3
kta3 = 16.3; kta4 = 1.01e+06; kta5 = 490000; kta6 = 60; kta7 = 17; kta8 = 79000; kbpgsp2 = 400; kbpgsp5 = 1e+08; kbpgsp7 = 1000; kbpgsp8 = 10000; kbpgsp9 = 0.55; kbpgsp10 = 1979
kbpgsp11 = 0.01; kbpgsp12 = 1000; kbpgsp14 = 1e+09; kbpgsp15 = 610000; kbpgsp16 = 0.19; Khamp = 3.09e+06; Kkamp = 1.8; katpase = 0.000585; kox = 3.4e-05; koxNADH = 0.0163; kpyrtransporti = 0.018; klactransporti = 0.0036
kphostransporti = 0.00056; Kmgatp = 43200; Khatp = 9.07e+06; Kmghatp = 748; Kkatp = 14; kmgatpd = 1200; Kmgadp = 3290; Khadp = 5.42e+06; Kmghadp = 107; Kkadp = 4.8; kmgadpd = 1200; Kmgbpg = 7410
Khbpg = 1.62e+08; Kmghbpg = 513; Kh2bpg = 4.27e+06; Kkbpg = 85.1; Kkhbpg = 8.9; kmgbpgd = 1200; kmgb13pgd = 1200; Kmgfru16p2 = 363; Khf = 7.56e+06; Kmghf = 89; Kh2f = 1.12e+06; Kkf = 10.7
Kkhf = 3.3; kmgf16p2d = 1200; Khphos = 5.68e+06; Kkphos = 3; kmgphosd = 1200; Kahb = 2.51189e-07; khbmgatpd = 1200; khbatpd = 1200; khbadpd = 1200; khbbpgd = 1200; khbb13pgd = 1200; alpha = 0.7
Hct = 0.5; Ve = 0.5; Vi = 0.35; rtv = 0.69; k1 = 0.15; pH1 = 7.2

This is Mulquiney1999_BPG_metabolism (BioModels MODEL5950552398).

Publication: PMID 10477270

This model is described and analysed in a series of three articles:
Model of 2,3-bisphosphoglycerate metabolism in the human erythrocyte based on detailed enzyme kinetic equations: in vivo kinetic characterization of 2,3-bisphosphoglycerate synthase/phosphatase using 13C and 31P NMR.
Mulquiney PJ, Bubb WA and Kuchel PW ; The Biochemical journal 1999,342(3),pp:567-80; PMID: 10477268 ;
Model of 2,3-bisphosphoglycerate metabolism in the human erythrocyte based on detailed enzyme kinetic equations: equations and parameter refinement.
Mulquiney PJ and Kuchel PW ; The Biochemical journal 1999,342(3),pp:581-96; PMID: 10477269 ; Model of 2,3-bisphosphoglycerate metabolism in the human erythrocyte based on detailed enzyme kinetic equations: computer simulation and metabolic control analysis.
Mulquiney PJ and Kuchel PW ; The Biochemical journal 1999,342(3),pp:597-604; PMID: 10477270 ;
Abstract:
This is the third of three papers [see also Mulquiney, Bubb and Kuchel (1999) Biochem. J. 342, 565-578; Mulquiney and Kuchel (1999) Biochem. J. 342, 579-594] for which the general goal was to explain the regulation and control of 2,3-bisphosphoglycerate (2,3-BPG) metabolism in human erythrocytes. 2,3-BPG is a major modulator of haemoglobin oxygen affinity and hence is vital in blood oxygen transport. A detailed mathematical model of erythrocyte metabolism was presented in the first two papers. The model was refined through an iterative loop of experiment and simulation and it was used to predict outcomes that are consistent with the metabolic behaviour of the erythrocyte under a wide variety of experimental and physiological conditions. For the present paper, the model was examined using computer simulation and Metabolic Control Analysis. The analysis yielded several new insights into the regulation and control of 2,3-BPG metabolism. Specifically it was found that: (1) the feedback inhibition of hexokinase and phosphofructokinase by 2, 3-BPG are equally as important as the product inhibition of 2,3-BPG synthase in controlling the normal in vivo steady-state concentration of 2,3-BPG; (2) H(+) and oxygen are effective regulators of 2,3-BPG concentration and that increases in 2,3-BPG concentrations are achieved with only small changes in glycolytic rate; (3) these two effectors exert most of their influence through hexokinase and phosphofructokinase; (4) flux through the 2,3-BPG shunt changes in absolute terms in response to different energy demands placed on the cell. This response of the 2,3-BPG shunt contributes an [ATP]-stabilizing effect. A 'cost' of this is that 2, 3-BPG concentrations are very sensitive to the energy demand of the cell and; (5) the flux through the 2,3-BPG shunt does not change in response to different non-glycolytic demands for NADH.
This version of the model originates from JWS online .